# CXCL14
Organism: Homo sapiens
Protein name: C-X-C motif chemokine 14

Receptors in cell-cell communication lists:
- CXCR4 (C-X-C chemokine receptor type 4): listed by CellCall (via LIANA), CellPhoneDB v5, CellTalkDB, ConnectomeDB2025, ICELLNET v2, LIANA consensus, NicheNet v1, NicheNet v2, OmniPath ligrecextra, connectomeDB2020; Signaling by Chemokines; ligand-receptor; Chemokine: CXC; secreted ligand; predicted; stimulation; PMID 32212206, 28360196, 32239134
- GPR85 (Probable G protein-coupled receptor 85): listed by ConnectomeDB2025; PMID 30204129